Pathway figure: Centrosome aberrations trigger an immunosuppressive microenvironment
Paper: Centrosome dysfunction: a link between senescence and tumor immunity. Qi Wu, et al. Signal Transduct Target Ther. 2020;5:107. PMC7327052, Fig. 3
Text mining of the figure suggests these Homo sapiens genes: APC, CGAS, ANGPTL4, TBK1

Caption: Centrosome aberrations trigger an immunosuppressive microenvironment. Centrosome aberrations can result in the accumulation of double-stranded DNA (dsDNA) in the cytosol. The presence of cytosolic dsDNA activates the cGAS–STING pathway. In cancer cells with centrosome dysfunction, however, alternative inflammatory STING-dependent signaling, such as NF-κB signaling, is activated. Chronic NF-κB activation has been shown to mediate the extra centrosome-associated secretory phenotype (ECASP) by affecting proteins including IL-8, GDF-15 and ANGPTL4. IL-8 is also one of the components of the senescence-associated secretory phenotype (SASP); it recruits Th2 cells and M2 macrophages to shape the immunosuppressive microenvironment. Additionally, centrosome aberrations contribute to decreased tumor neoantigen expression and mutagenesis, thereby suppressing MHC class I antigen presentation and decreasing CD8+ T cell infiltration to enable evasion of antitumor immune responses. Ultimately, centrosome abnormalities can lead to immune escape, distant metastasis and therapeutic resistance
